One subsystem of iEcDH1_1363, a genome-scale metabolic model of Escherichia coli DH1: 2 reactions.
The model file names no subsystems; reactions are grouped by the subsystem or pathway that their identifiers have in BiGG, VMH, KEGG or MetaCyc, so a group may be only a fragment of its pathway.

Boundary reactions, extracellular space, leaves the system: L-Alanine; L-Aspartate.

Subsystem: C4 photosynthetic carbon assimilation cycle, NAD-ME type